Thymol
Drosophila melanogaster, Comparative Toxicogenomics Database, MeSH D013943

Thymol results in decreased activity of protein:
- trpl (PMID 19135721)
